Organism: Homo sapiens

Regulation collected from pathway and interaction resources:
1. ATM (Serine-protein kinase ATM) acts on [this gene product] [SPIKE; PMID 17525332]
2. ATR (Serine/threonine-protein kinase ATR) acts on [this gene product] [SPIKE; PMID 17478428]
3. Signalling regulators without a cited paper, each activates [this gene product]: CDK7, PAK1 [PhosphoNetworks, Wang]; SRPK2 [Wang]
4. Binding partners, no direction known: MTREX [ELM, HINT; PMID 31358741, 27905398, 29844170, 35688134, 35688157]; PRPF40A [HPRD, SPIKE; PMID 15231748, 16713569]; RBM11 [HINT, IntAct; PMID 33961781, 35914814]; RBM7 [HINT, IntAct; PMID 26496610, 27905398, 29844170, 33961781, 35688134]

Intercellular roles and location: intracellular

Target: ZCCHC8
Identifier: Q6NZY4
Protein name: Zinc finger CCHC domain-containing protein 8